# geranyl-phosphate phosphohydrolase
KEGG reaction R11552

[Equation]
Geranyl phosphate + H2O <=> Geraniol + Orthophosphate

[Compounds]
H2O (C00001, H2O)
Orthophosphate (C00009, H3PO4)
Geraniol (C01500, C10H18O)
Geranyl phosphate (C21203, C10H19O4P)

[Substrate-product pairs]
Geraniol / Geranyl phosphate (RC00017)

[Pathways]
Monoterpenoid biosynthesis (map00902)
Biosynthesis of secondary metabolites (map01110)

[Comment]
phosphatase

[Cross-references]
RHEA: 68023
